Polypeptide chain elongation in Thioalkalivibrio sulfidiphilus (strain HL-EbGR7)

Class: Protein biosynthesis

Member: Elongation factor P, gene efp (Tgr7_1232), UniProt B8GQC3
  Location: Cytoplasm
  Function: Involved in peptide bond synthesis. Alleviates ribosome stalling that occurs when 3 or more consecutive Pro residues or the sequence PPG is present in a protein, possibly by augmenting the peptidyl transferase activity of the ribosome. Modification of Lys-34 is required for alleviation.
  Evidence for the pathway: by sequence model
